Pathway: hydroperoxy eicosatetraenoic acid biosynthesis
Organism: Mus musculus (Mouse)

Class: Lipid metabolism

Member: Polyunsaturated fatty acid lipoxygenase ALOX12, gene Alox12, UniProt P39655, EC 1.13.11.-, 1.13.11.31, 1.13.11.33
  (5Z,8Z,11Z,14Z)-eicosatetraenoate + O2 => (12S)-hydroperoxy-(5Z,8Z,10E,14Z)-eicosatetraenoate [RHEA:10428] PMID:11256953, PMID:8188678
  (9Z,12Z)-octadecadienoate + O2 => (13S)-hydroperoxy-(9Z,11E)-octadecadienoate [RHEA:22780] PMID:11256953
  2 leukotriene A4 + O2 + 2 H2O = 2 lipoxin A4 [RHEA:48584]
  2 leukotriene A4 + O2 + 2 H2O = 2 lipoxin B4 [RHEA:48588]
  (5Z,8Z,11Z)-eicosatrienoate + O2 => (12S)-hydroperoxy-(5Z,8Z,10E)-eicosatrienoate [RHEA:41324] PMID:11256953
  (8Z,11Z,14Z)-eicosatrienoate + O2 => (12S)-hydroperoxy-(8Z,10E,14Z)-eicosatrienoate [RHEA:41328] PMID:11256953
  (4Z,7Z,10Z,13Z,16Z,19Z)-docosahexaenoate + O2 => (14S)-hydroperoxy-(4Z,7Z,10Z,12E,16Z,19Z)-docosahexaenoate [RHEA:41332] PMID:11256953
  (7S)-hydroperoxy-(4Z,8E,10Z,13Z,16Z,19Z)-docosahexaenoate + O2 => (7S,14S)-dihydroperoxy-(4Z,8E,10Z,12E,16Z,19Z)-docosahexaenoate [RHEA:64724]
  (7S)-hydroperoxy-(4Z,8E,10Z,13Z,16Z,19Z)-docosahexaenoate + O2 => (7S,17S)-dihydroperoxy-(4Z,8E,10Z,13Z,15E,19Z)-docosahexaenoate [RHEA:64728]
  (14R,15S)-epoxy-(5Z,8Z,11Z)-eicosatrienoate + O2 => (12S)-hydroperoxy-(14R,15S)-epoxy-(5Z,8Z,10E)-eicosatrienoate [RHEA:50276] PMID:25293588
  (14S,15R)-epoxy-(5Z,8Z,11Z)-eicosatrienoate + O2 => (12S)-hydroperoxy-(14S,15R)-epoxy-(5Z,8Z,10E)-eicosatrienoate [RHEA:50284] PMID:25293588
  (5Z,8Z,11Z,14Z)-eicosatetraenoate + O2 => (15S)-hydroperoxy-(5Z,8Z,11Z,13E)-eicosatetraenoate [RHEA:16869]
  (14S)-hydroperoxy-(4Z,7Z,10Z,12E,16Z,19Z)-docosahexaenoate => (13S,14S)-epoxy-(4Z,7Z,9E,11E,16Z,19Z)-docosahexaenoate + H2O [RHEA:53532]
  N-(5Z,8Z,11Z,14Z)-eicosatetraenoyl-L-alanine + O2 => N-(15S)-hydroperoxy-(5Z,8Z,11Z,13E)-eicosatetraenoyl-alanine [RHEA:50184]
  N-(5Z,8Z,11Z,14Z)-eicosatetraenoyl-L-alanine + O2 => N-(12S)-hydroperoxy-(5Z,8Z,10E,14Z)-eicosatetraenoyl-alanine [RHEA:50172]
  N-(5Z,8Z,11Z,14Z)-eicosatetraenoyl-gamma-aminobutanoate + O2 => N-(15S)-hydroperoxy-(5Z,8Z,11Z,13E)-eicosatetraenoyl-gamma-aminobutanoate [RHEA:50180]
  N-(5Z,8Z,11Z,14Z)-eicosatetraenoyl-gamma-aminobutanoate + O2 => N-(12S)-hydroperoxy-(5Z,8Z,10E,14Z)-eicosatetraenoyl-gamma-aminobutanoate [RHEA:50176]
  N-(5Z,8Z,11Z,14Z)-eicosatetraenoyl-glycine + O2 => N-(15S)-hydroperoxy-(5Z,8Z,11Z,13E)-eicosatetraenoyl-glycine [RHEA:50188]
  N-(5Z,8Z,11Z,14Z)-eicosatetraenoyl-glycine + O2 => N-(12S)-hydroperoxy-(5Z,8Z,10E,14Z)-eicosatetraenoyl-glycine [RHEA:50168]
  N-(5Z,8Z,11Z,14Z)-eicosatetraenoyl-taurine + O2 => N-(12S)-hydroperoxy-(5Z,8Z,10E,14Z)-eicosatetraenoyl-taurine [RHEA:50160]
  N-(5Z,8Z,11Z,14Z)-eicosatetraenoyl-taurine + O2 => N-(15S)-hydroperoxy-(5Z,8Z,11Z,13E)-eicosatetraenoyl-taurine [RHEA:50156]
  (5Z,8Z,11Z,14Z,17Z)-eicosapentaenoate + O2 => (12S)-hydroperoxy-(5Z,8Z,10E,14Z,17Z)-eicosapentaenoate [RHEA:48704]
  Cofactors: Fe cation
  Regulation: Activated by EGF. Arachidonic acid conversion is inhibited by (13S,14S)-epoxy-(4Z,7Z,9E,11E,16Z,19Z)-docosahexaenoate (13S,14S-epoxy-DHA) (By similarity). Arachidonate 12-lipoxygenase activity is decreased when PH decreases from 7.4 to 6 (PubMed:11256953).
  Location: Cytoplasm, cytosol. Membrane
  Function: Catalyzes the regio and stereo-specific incorporation of molecular oxygen into free and esterified polyunsaturated fatty acids generating lipid hydroperoxides that can be further reduced to the corresponding hydroxy species (PubMed:11256953, PubMed:25293588, PubMed:8188678). Mainly converts arachidonate ((5Z,8Z,11Z,14Z)-eicosatetraenoate) to the specific bioactive lipid (12S)-hydroperoxyeicosatetraenoate/(12S)-HPETE (PubMed:11256953, PubMed:8188678). Through the production of bioactive lipids like (12S)-HPETE it regulates different biological processes including platelet activation (PubMed:9501222). It can also catalyze the epoxidation of double bonds of polyunsaturated fatty acids such as (14S)-hydroperoxy-docosahexaenoate/(14S)-HPDHA resulting in the formation of (13S,14S)-epoxy-DHA. Furthermore, it may participate in the sequential oxidations of DHA ((4Z,7Z,10Z,13Z,16Z,19Z)-docosahexaenoate) to generate specialized pro-resolving mediators (SPMs) like resolvin D5 ((7S,17S)-diHPDHA) and (7S,14S)-diHPDHA, that actively down-regulate the immune response and have anti-aggregation properties with platelets (By similarity). An additional function involves a multistep process by which it transforms leukotriene A4/LTA4 into the bioactive lipids lipoxin A4/LXA4 and lipoxin B4/LXB4, both are vasoactive and LXA4 may regulate neutrophil function via occupancy of specific recognition sites (By similarity). Can also peroxidize linoleate ((9Z,12Z)-octadecadienoate) to (13S)-hydroperoxyoctadecadienoate/ (13S-HPODE) (PubMed:11256953). Due to its role in regulating both the expression of the vascular endothelial growth factor (VEGF, an angiogenic factor involved in the survival and metastasis of solid tumors) and the expression of integrin beta-1 (known to affect tumor cell migration and proliferation), it can be regarded as protumorigenic. Important for cell survival, as it may play a role not only in proliferation but also in the prevention of apoptosis in vascular smooth muscle cells (By similarity).
Member: Arachidonate 12-lipoxygenase, 12R-type, gene Alox12b, UniProt O70582, EC 1.13.11.-
  1-O-methyl-(5Z,8Z,11Z,14Z)-eicosatetraenoate + O2 => 1-O-methyl (5Z,8Z,10E,12R,14Z)-hydroperoxyiecosatetraenoate [RHEA:41311] PMID:10100631, PMID:11256953, PMID:16129665
  1-O-methyl-(5Z,8Z,11Z,14Z)-eicosatetraenoate + O2 => 1-O-methyl-8-hydroperoxy-(5Z,9E,11Z,14Z)-eicosatetraenoate [RHEA:43480] PMID:10100631, PMID:11256953
  (5Z,8Z,11Z,14Z)-eicosatetraenoate + O2 => (12R)-hydroperoxy-(5Z,8Z,10E,14Z)-eicosatetraenoate [RHEA:41336]
  N-[omega-(9Z,12Z)-octadecadienoyloxy]acyl-beta-D-glucosyl-(1<->1)-octadecasphing-4E-enine + O2 => N-[omega-(9R)-hydroperoxy-(10E,12Z)-octadecadienoyloxy]acyl-beta-D-glucosyl-(1<->1)-octadecasphing-4E-enine [RHEA:40495]
  a N-[omega-(9Z,12Z)-octadecadienoyloxy]-acylsphin-4E-enine + O2 => a N-[omega-(9R)-hydroperoxy-(10E,12Z)-octadecadienoyloxy]-acylsphin-4E-enine [RHEA:41239]
  (6Z,9Z,12Z)-octadecatrienoate + O2 => 10-hydroperoxy-(6Z,8E,12Z)-octadecatrienoate [RHEA:43476]
  (4Z,7Z,10Z,13Z,16Z,19Z)-docosahexaenoate + O2 => 14-hydroperoxy-(4Z,7Z,10Z,12E,16Z,19Z)-docosahexaenoate [RHEA:43472]
  (8Z,11Z,14Z)-eicosatrienoate + O2 => (8Z,10E,14Z)-12-hydroperoxyeicosatrienoate [RHEA:43468]
  (5Z,8Z,11Z,14Z,17Z)-eicosapentaenoate + O2 => (5Z,7Z,8Z,10E,14Z,17Z)-12-hydroperoxyeicosapentaenoate [RHEA:41344]
  (6Z,9Z,12Z)-octadecatrienoate + O2 => 10R-hydroperoxy-(6Z,8E,12Z)-octadecatrienoate [RHEA:41340]
  1-O-methyl-(5Z,8Z,11Z,14Z)-eicosatetraenoate + O2 => 1-O-methyl-(8R)-hydroperoxy-(5Z,9E,11Z,14Z)-eicosatrienoate [RHEA:61868] PMID:11256953, PMID:16129665
  1-O-methyl-(9Z,12Z)-octadecadienoate + O2 => 1-O-methyl-(9R)-hydroperoxy-(10E,12Z)-octadecadienoate [RHEA:61872] PMID:11256953, PMID:16129665
  1-O-methyl-20-hydroxy-(5Z,8Z,11Z,14Z)-eicosatetraenoate + O2 => 1-O-methyl-8-hydroperoxy-20-hydroxy-(5Z,9E,11Z,14Z)-eicosatetraenoate [RHEA:61876] PMID:16129665
  1-O-methyl-20-hydroxy-(5Z,8Z,11Z,14Z)-eicosatetraenoate + O2 => 1-O-methyl-12-hydroperoxy-20-hydroxy-(5Z,8Z,10E,14Z)-eicosatetraenoate [RHEA:61880] PMID:16129665
  1-O-methyl-20-hydroxy-(5Z,8Z,11Z,14Z)-eicosatetraenoate + O2 => 1-O-methyl-9-hydroperoxy-20-hydroxy-(5Z,7E,11Z,14Z)-eicosatetraenoate [RHEA:61884] PMID:16129665
  1-O-methyl-(9Z,12Z)-octadecadienoate + O2 => 1-O-methyl-(13S)-hydroperoxy-(9Z,11E)-octadecadienoate [RHEA:41756] PMID:16129665
  Cofactors: Fe cation
  Regulation: Increased by calcium.
  Location: Cytoplasm. Cytoplasm, perinuclear region
  Function: Catalyzes the regio and stereo-specific incorporation of a single molecule of dioxygen into free and esterified polyunsaturated fatty acids generating lipid hydroperoxides that can be further reduced to the corresponding hydroxy species (PubMed:16129665). Does not convert arachidonic acid to (12R)-hydroperoxyeicosatetraenoic acid/(12R)-HPETE (PubMed:10100631, PubMed:11256953). In the skin, acts upstream of ALOXE3 on the lineolate moiety of esterified omega-hydroxyacyl-sphingosine (EOS) ceramides to produce an epoxy-ketone derivative, a crucial step in the conjugation of omega-hydroxyceramide to membrane proteins. Therefore plays a crucial role in the synthesis of corneocytes lipid envelope and the establishment of the skin barrier to water loss (PubMed:17403930, PubMed:17429434, PubMed:21558561). May also play a role in the regulation of the expression of airway mucins (By similarity).
Member: Polyunsaturated fatty acid (12S)/(13S)-lipoxygenase, epidermal-type, gene Alox12e, UniProt P55249, EC 1.13.11.-, 1.13.11.31
  (5Z,8Z,11Z,14Z)-eicosatetraenoate + O2 => (12S)-hydroperoxy-(5Z,8Z,10E,14Z)-eicosatetraenoate [RHEA:10428] PMID:11256953, PMID:8798535, PMID:9037187
  1-O-methyl-(9Z,12Z)-octadecadienoate + O2 => 1-O-methyl-(13S)-hydroperoxy-(9Z,11E)-octadecadienoate [RHEA:41756] PMID:11256953
  (8Z,11Z,14Z)-eicosatrienoate + O2 => (12S)-hydroperoxy-(8Z,10E,14Z)-eicosatrienoate [RHEA:41328] PMID:11256953
  (5Z,8Z,11Z)-eicosatrienoate + O2 => (12S)-hydroperoxy-(5Z,8Z,10E)-eicosatrienoate [RHEA:41324] PMID:11256953
  1-O-methyl-(5Z,8Z,11Z,14Z)-eicosatetraenoate + O2 => 1-O-methyl-(12S)-hydroperoxy-(5Z,8Z,10E,14Z)-eicosatetraenoate [RHEA:41315] PMID:11256953
  (9Z,12Z)-octadecadienoate + O2 => (13S)-hydroperoxy-(9Z,11E)-octadecadienoate [RHEA:22780] PMID:11256953
  (4Z,7Z,10Z,13Z,16Z,19Z)-docosahexaenoate + O2 => (14S)-hydroperoxy-(4Z,7Z,10Z,12E,16Z,19Z)-docosahexaenoate [RHEA:41332] PMID:11256953
  Cofactors: Fe cation
  Regulation: Arachidonate 12-lipoxygenase activity is decreased when the pH decreases from 7.4 to 6.0.
  Location: Cytoplasm
Member: Polyunsaturated fatty acid lipoxygenase ALOX15, gene Alox15, UniProt P39654, EC 1.13.11.31, 1.13.11.33, 1.13.11.-, 1.13.11.12
  (5Z,8Z,11Z,14Z)-eicosatetraenoate + O2 => (12S)-hydroperoxy-(5Z,8Z,10E,14Z)-eicosatetraenoate [RHEA:10428] PMID:8188678
  (5Z,8Z,11Z,14Z)-eicosatetraenoate + O2 => (15S)-hydroperoxy-(5Z,8Z,11Z,13E)-eicosatetraenoate [RHEA:16869] PMID:8188678
  (9Z,12Z)-octadecadienoate + O2 => (13S)-hydroperoxy-(9Z,11E)-octadecadienoate [RHEA:22780] PMID:8188678
  (5Z,8Z,11Z,14Z)-eicosatetraenoate + 2 O2 => (14R,15S)-dihydroperoxy-(5Z,8Z,10E,12E)-eicosatetraenoate [RHEA:50928]
  (5Z,8Z,11Z,14Z)-eicosatetraenoate + 2 O2 => (8S,15S)-dihydroperoxy-(5Z,9E,11Z,13E)-eicosatetraenoate [RHEA:50924]
  (14S,15R)-epoxy-(5Z,8Z,11Z)-eicosatrienoate + O2 => (8S)-hydroperoxy-(14S,15R)-epoxy-(5Z,9E,11Z)-eicosatrienoate [RHEA:50288]
  (14S,15R)-epoxy-(5Z,8Z,11Z)-eicosatrienoate + O2 => (12S)-hydroperoxy-(14S,15R)-epoxy-(5Z,8Z,10E)-eicosatrienoate [RHEA:50284]
  (14R,15S)-epoxy-(5Z,8Z,11Z)-eicosatrienoate + O2 => (5S)-hydroperoxy-(14R,15S)-epoxy-(6E,8Z,11Z)-eicosatrienoate [RHEA:50280]
  (14R,15S)-epoxy-(5Z,8Z,11Z)-eicosatrienoate + O2 => (12S)-hydroperoxy-(14R,15S)-epoxy-(5Z,8Z,10E)-eicosatrienoate [RHEA:50276]
  (15R)-hydroperoxy-(5Z,8Z,11Z,13E)-eicosatetraenoate => 15-oxo-(5Z,8Z,11Z,13E)-eicosatetraenoate + H2O [RHEA:50152]
  (15S)-hydroperoxy-(5Z,8Z,11Z,13E)-eicosatetraenoate => (14S,15S)-epoxy-(5Z,8Z,10E,12E)-eicosatetraenoate + H2O [RHEA:50140]
  (12S)-hydroperoxy-(5Z,8Z,10E,14Z)-eicosatetraenoate => (8S)-hydroxy-(11S,12S)-epoxy-(5Z,9E,14Z)-eicosatrienoate [RHEA:50216]
  (4Z,7Z,10Z,13Z,16Z)-docosapentaenoate + O2 => 14-hydroperoxy-(4Z,7Z,10Z,12E,16Z)-docosapentaenoate [RHEA:50824]
  (7Z,10Z,13Z,16Z,19Z)-docosapentaenoate + O2 => 14-hydroperoxy-(7Z,10Z,12E,16Z,19Z)-docosapentaenoate [RHEA:50836]
  (4Z,7Z,10Z,13Z,16Z,19Z)-docosahexaenoate + O2 => (14S)-hydroperoxy-(4Z,7Z,10Z,12E,16Z,19Z)-docosahexaenoate [RHEA:41332]
  (4Z,7Z,10Z,13Z,16Z,19Z)-docosahexaenoate + O2 => (17S)-hydroperoxy-(4Z,7Z,10Z,13Z,15E,19Z)-docosahexaenoate [RHEA:50840]
  (7S)-hydroperoxy-(4Z,8E,10Z,13Z,16Z,19Z)-docosahexaenoate + O2 => (7S,14S)-dihydroperoxy-(4Z,8E,10Z,12E,16Z,19Z)-docosahexaenoate [RHEA:64724]
  (7S)-hydroperoxy-(4Z,8E,10Z,13Z,16Z,19Z)-docosahexaenoate + O2 => (7S,17S)-dihydroperoxy-(4Z,8E,10Z,13Z,15E,19Z)-docosahexaenoate [RHEA:64728]
  (4Z,7Z,10Z,13Z,16Z,19Z)-docosahexaenoate + O2 => (11S)-hydroperoxy-(4Z,7Z,9E,13Z,16Z,19Z)-docosahexaenoate [RHEA:64732]
  N-(5Z,8Z,11Z,14Z)-eicosatetraenoyl-taurine + O2 => N-(12S)-hydroperoxy-(5Z,8Z,10E,14Z)-eicosatetraenoyl-taurine [RHEA:50160]
  N-(5Z,8Z,11Z,14Z)-eicosatetraenoyl-gamma-aminobutanoate + O2 => N-(12S)-hydroperoxy-(5Z,8Z,10E,14Z)-eicosatetraenoyl-gamma-aminobutanoate [RHEA:50176]
  N-(5Z,8Z,11Z,14Z)-eicosatetraenoyl-glycine + O2 => N-(12S)-hydroperoxy-(5Z,8Z,10E,14Z)-eicosatetraenoyl-glycine [RHEA:50168]
  N-(5Z,8Z,11Z,14Z)-eicosatetraenoyl-L-alanine + O2 => N-(12S)-hydroperoxy-(5Z,8Z,10E,14Z)-eicosatetraenoyl-alanine [RHEA:50172]
  N-(5Z,8Z,11Z,14Z)-eicosatetraenoyl-taurine + O2 => N-(15S)-hydroperoxy-(5Z,8Z,11Z,13E)-eicosatetraenoyl-taurine [RHEA:50156]
  N-(5Z,8Z,11Z,14Z)-eicosatetraenoyl-gamma-aminobutanoate + O2 => N-(15S)-hydroperoxy-(5Z,8Z,11Z,13E)-eicosatetraenoyl-gamma-aminobutanoate [RHEA:50180]
  N-(5Z,8Z,11Z,14Z)-eicosatetraenoyl-glycine + O2 => N-(15S)-hydroperoxy-(5Z,8Z,11Z,13E)-eicosatetraenoyl-glycine [RHEA:50188]
  N-(5Z,8Z,11Z,14Z)-eicosatetraenoyl-L-alanine + O2 => N-(15S)-hydroperoxy-(5Z,8Z,11Z,13E)-eicosatetraenoyl-alanine [RHEA:50184]
  Cofactors: Fe cation
  Location: Cytoplasm, cytosol. Cell membrane; Peripheral membrane protein. Lipid droplet
  Evidence for the pathway: experimental (PMID:8188678)
Member: Polyunsaturated fatty acid lipoxygenase ALOX8, gene Alox8, UniProt O35936, EC 1.13.11.-, 1.13.11.58
  (9Z,12Z)-octadecadienoate + O2 => (9S)-hydroperoxy-(10E,12Z)-octadecadienoate [RHEA:30291] PMID:15558016, PMID:9305900, PMID:27435673
  (5Z,8Z,11Z,14Z)-eicosatetraenoate + O2 => (8S)-hydroperoxy-(5Z,9E,11Z,14Z)-eicosatetraenoate [RHEA:38675] PMID:10625675, PMID:10965849, PMID:15558016, PMID:16112079, PMID:16143298, PMID:9305900, PMID:27435673
  (15S)-hydroperoxy-(5Z,8Z,11Z,13E)-eicosatetraenoate + O2 => (8S,15S)-dihydroperoxy-(5Z,9E,11Z,13E)-eicosatetraenoate [RHEA:50972] PMID:16112079
  (8S)-hydroperoxy-(5Z,9E,11Z,14Z)-eicosatetraenoate + O2 => (8S,15S)-dihydroperoxy-(5Z,9E,11Z,13E)-eicosatetraenoate [RHEA:50932] PMID:16112079, PMID:16143298
  1-octadecanoyl-2-(5Z,8Z,11Z,14Z-eicosatetraenoyl)-sn-glycero-3-phosphocholine + O2 => 1-octadecanoyl-2-(15-hydroperoxy-5Z,8Z,11Z,13E-eicosatetraenoyl)-sn-glycero-3-phosphocholine [RHEA:63264] PMID:27435673
  a 1-acyl-2-(5Z,8Z,11Z,14Z-eicosatetraenoyl)-sn-glycero-3-phospho-(1D-myo-inositol) + O2 => a 1-acyl-2-(15-hydroperoxy-5Z,8Z,11Z,13E-eicosatetraenoyl)-sn-glycero-3-phospho-(1D-myo-inositol) [RHEA:63276] PMID:27435673
  a 1-acyl-2-(8Z,11Z,14Z-eicosatrienoyl)-sn-glycero-3-phospho-(1D-myo-inositol) + O2 => a 1-acyl-2-(15-hydroperoxy-8Z,11Z,13E-eicosatrienoyl)-sn-glycero-3-phospho-(1D-myo-inositol) [RHEA:63280] PMID:27435673
  (5Z,8Z,11Z,14Z)-eicosatetraenoate + O2 => 9-hydroperoxy-(5Z,7E,11Z,14Z)-eicosatetraenoate [RHEA:63288] PMID:27435673
  (5Z,8Z,11Z,14Z)-eicosatetraenoate + O2 => 11-hydroperoxy-(5Z,8Z,12E,14Z)-eicosatetraenoate [RHEA:63308] PMID:27435673
  (8Z,11Z,14Z)-eicosatrienoate + O2 => 15-hydroperoxy-(8Z,11Z,13E)-eicosatrienoate [RHEA:63312] PMID:27435673
  Cofactors: Fe cation
  Location: Cytoplasm, cytosol. Membrane; Peripheral membrane protein
  Function: Non-heme iron-containing dioxygenase that catalyzes the stereo-specific peroxidation of free and esterified polyunsaturated fatty acids generating a spectrum of bioactive lipid mediators (PubMed:10625675, PubMed:10965849, PubMed:15558016, PubMed:16112079, PubMed:16143298, PubMed:27435673, PubMed:9305900). Catalyzes the peroxidation of arachidonate and linoleate into (8S)-HPETE and (9S)-HPODE respectively (PubMed:10625675, PubMed:10965849, PubMed:15558016, PubMed:16112079, PubMed:16143298, PubMed:27435673, PubMed:9305900). In addition to generate (8S)-HPETE from free arachidonic acid (AA), may produce other HETE isomers from phospholipid-esterified polyunsaturated fatty acids and minor products derived from (8S)-HPETE itself that may include leukotriene A4 and 8,15-diHPETE (PubMed:16112079, PubMed:16143298, PubMed:27435673). With free arachidonate as substrate, has no detectable 15S-lipoxygenase activity and only displays a 8S-lipoxygenase activity (PubMed:10625675, PubMed:10965849, PubMed:15558016, PubMed:16112079, PubMed:16143298, PubMed:9305900). However may have a 15S-lipoxygenase activity with (8S)-HPETE to produce (8S,15S)-diHPETE and when oxidizes directly arachidonic acid esterified to membrane-bound phospholipids to produce a phospholipid-esterified 15-HpETE (PubMed:16112079, PubMed:16143298, PubMed:27435673). May also catalyze (15S)-HPETE peroxidation to produce 8,15-diHPETE (PubMed:16112079). May play a role in keratinocyte differentiation through activation of the peroxisome proliferator activated receptor signaling pathway (PubMed:10965849).
  Evidence for the pathway: experimental (PMID:9305900)
Member: Hydroperoxide isomerase ALOXE3, gene Aloxe3, UniProt Q9WV07, EC 4.2.1.152, 5.4.4.7
  a hydroperoxyeicosatetraenoate => a hydroxy-epoxy-eicosatetraenoate [RHEA:55560] PMID:17045234
  (8S)-hydroperoxy-(5Z,9E,11Z,14Z)-eicosatetraenoate => (10R)-hydroxy-(8S,9S)-epoxy-(5Z,11Z,14Z)-eicosatrienoate [RHEA:37931] PMID:17045234
  (12R)-hydroperoxy-(5Z,8Z,10E,14Z)-eicosatetraenoate => (8R)-hydroxy-(11R,12R)-epoxy-(5Z,9E,14Z)-eicosatrienoate [RHEA:37939]
  (12S)-hydroperoxy-(5Z,8Z,10E,14Z)-eicosatetraenoate => (8R)-hydroxy-(11S,12S)-epoxy-(5Z,9E,14Z)-eicosatrienoate [RHEA:37955]
  (12S)-hydroperoxy-(5Z,8Z,10E,14Z)-eicosatetraenoate => (10R)-hydroxy-(11S,12S)-epoxy-(5Z,8Z,14Z)-eicosatrienoate [RHEA:37951]
  (15S)-hydroperoxy-(5Z,8Z,11Z,13E)-eicosatetraenoate => (13R)-hydroxy-(14S,15S)-epoxy-(5Z,8Z,11Z)-eicosatrienoate [RHEA:37959]
  (13S)-hydroperoxy-(9Z,11E)-octadecadienoate => 11-hydroxy-(12S,13S)-epoxy-(9Z)-octadecenoate [RHEA:50212]
  (5S)-hydroperoxy-(6E,8Z,11Z,14Z)-eicosatetraenoate => 7R-hydroxy-5S,6S-epoxy-(8Z,11Z,14Z)-eicosatrienoate [RHEA:41251] PMID:17045234
  N-[omega-(9R)-hydroperoxy-(10E,12Z)-octadecadienoyloxy]acyl-beta-D-glucosyl-(1<->1)-octadecasphing-4E-enine => a N-[omega-(9R,10R)-epoxy-(13R)-hydroxy-(11E)-octadecenoyloxy]acyl-beta-D-glucosyl-(1<->1)-sphing-4E-enine [RHEA:40503]
  a N-[omega-(9R)-hydroperoxy-(10E,12Z)-octadecadienoyloxy]-acylsphin-4E-enine => a N-[omega-(9R,10R)-epoxy-(13R)-hydroxy-(11E)-octadecenoyloxy]-acylsphing-4E-enine [RHEA:41243]
  a hydroperoxyeicosatetraenoate => an oxoeicosatetraenoate + H2O [RHEA:55556] PMID:17045234
  (8R)-hydroperoxy-(5Z,9E,11Z,14Z)-eicosatetraenoate => 8-oxo-(5Z,9E,11Z,14Z)-eicosatetraenoate + H2O [RHEA:37935] PMID:17045234
  (8S)-hydroperoxy-(5Z,9E,11Z,14Z)-eicosatetraenoate => 8-oxo-(5Z,9E,11Z,14Z)-eicosatetraenoate + H2O [RHEA:37927] PMID:17045234
  (12R)-hydroperoxy-(5Z,8Z,10E,14Z)-eicosatetraenoate => 12-oxo-(5Z,8Z,10E,14Z)-eicosatetraenoate + H2O [RHEA:37943]
  (12S)-hydroperoxy-(5Z,8Z,10E,14Z)-eicosatetraenoate => 12-oxo-(5Z,8Z,10E,14Z)-eicosatetraenoate + H2O [RHEA:37947]
  (15S)-hydroperoxy-(5Z,8Z,11Z,13E)-eicosatetraenoate => 15-oxo-(5Z,8Z,11Z,13E)-eicosatetraenoate + H2O [RHEA:48636]
  (13S)-hydroperoxy-(9Z,11E)-octadecadienoate => 13-oxo-(9Z,11E)-octadecadienoate + H2O [RHEA:48716]
  Cofactors: Fe cation
  Location: Cytoplasm
  Evidence for the pathway: experimental (PMID:17045234)
